Transcription factor: Etv4 (ets variant 4)
Species: Mus musculus
Database: TRRUST v2
Content: regulatory links found by sentence-based text mining and checked by hand

Activated targets (9):
- Zhx1 (zinc fingers and homeoboxes 1): PMID 12527199
- Mmp3 (matrix metallopeptidase 3): PMID 9573048
- Mmp7 (matrix metallopeptidase 7): PMID 11158322
- Tert (telomerase reverse transcriptase): PMID 14678994
- Twist1 (twist basic helix-loop-helix transcription factor 1): PMID 19383905
- Gpx5 (glutathione peroxidase 5): PMID 9444656
- Ptgs2 (prostaglandin-endoperoxide synthase 2): PMID 14976201
- Vim (vimentin): PMID 8895512
- Plau (plasminogen activator, urokinase): PMID 8570190

Repressed targets (1):
- Erbb2 (erb-b2 receptor tyrosine kinase 2): PMID 10655108

Targets reported both ways (1):
- Ccnd2 (cyclin D2): PMID 9339900, 23989931

Targets, direction not stated (4):
- Dusp6 (dual specificity phosphatase 6): PMID 20346941
- Mmp9 (matrix metallopeptidase 9): PMID 23161884
- Mta2 (metastasis-associated gene family, member 2): PMID 11368903
- Tgfbr2 (transforming growth factor, beta receptor II): PMID 14976186
